Relations of Homo sapiens RPS15AP17 in Comparative Toxicogenomics Database, through Pathway Commons

RPS15AP17 is affected by chloropicrin [PMID 26352163]; valproic acid [PMID 19101580].